Reaction: (9Z,11E,15Z)-(13S)-Hydroperoxyoctadeca-(9,11,15)-trienoate <-> H2O + Epoxide (SABIO-RK)
MetaNetX Reaction: MNXR130219

Arabidopsis thaliana: hydroperoxide dehydratase (EC 4.2.1.92), CYP74A (Q96242). Source: Allene oxide synthase from Arabidopsis thaliana (CYP74A1) exhibits dual specificity that is regulated by monomer-micelle association (PMID 16831431).
  - (9Z,11E,15Z)-(13S)-Hydroperoxyoctadeca-(9,11,15)-trienoate => Epoxide + H2O; recombinant; pH 6.5, 25 °C; Km((9Z,11E,15Z)-(13S)-Hydroperoxyoctadeca-(9,11,15)-trienoate) 2.8e-06 ± 5e-07 M, kcat/Km((9Z,11E,15Z)-(13S)-Hydroperoxyoctadeca-(9,11,15)-trienoate) 1.2e+06 M^-1 s^-1, kcat 3.3 ± 0.1 s^-1
  - (9Z,11E,15Z)-(13S)-Hydroperoxyoctadeca-(9,11,15)-trienoate => Epoxide + H2O; recombinant; pH 6.5, 25 °C; Km((9Z,11E,15Z)-(13S)-Hydroperoxyoctadeca-(9,11,15)-trienoate) 9.3e-06 ± 1e-06 M, kcat 528 ± 15 s^-1, kcat/Km((9Z,11E,15Z)-(13S)-Hydroperoxyoctadeca-(9,11,15)-trienoate) 5.87e+07 M^-1 s^-1